Organism: Homo sapiens
Source: HGNC, functional category of intercellular communication
Parent category: receptor

Members (4):
1. FFAR1, FFAR2, FFAR3, FFAR4

Category: free fatty acid